Cpt1a, carnitine palmitoyltransferase 1a, liver (Mus musculus)
============================================================

Lipid-related gene in the LIPID MAPS Proteome Database (LMP000118). Gene ID 12894. UniProt P97742.

Synonyms: C730027G07; CPTI; Cpt1
Alternate names: carnitine O-palmitoyltransferase 1, liver isoform; CPT I; CPT1-L; CPTI-L; L-CPT I; carnitine palmitoyltransferase 1, liver; carnitine O-palmitoyltransferase I, liver isoform
Map Location: 19 A 19 3.08 cM
EC Number: 2.3.1.21
Catalytic Activity: Palmitoyl-CoA + L-carnitine = CoA + L- palmitoylcarnitine. {ECO:0000269 PubMed:16169268}.
Disruption Phenotype: Complete lethality during early embryogenesis. Heterozygous mice are prone to liver steatosis. Compared to wild-type, heterozygotes show minor differences in blood glucose levels and in serum free fatty acid levels after fasting. {ECO:0000269 PubMed:16169268, ECO:0000269 PubMed:22229081}.
Enzyme Regulation: Inhibited by malonyl-CoA.
Function: Catalyzes the transfer of the acyl group of long-chain fatty acid-CoA conjugates onto carnitine, an essential step for the mitochondrial uptake of long-chain fatty acids and their subsequent beta-oxidation in the mitochondrion. Plays an important role in triglyceride metabolism. {ECO:0000269 PubMed:16169268, ECO:0000269 PubMed:17030509}.
Pathway: Lipid metabolism; fatty acid beta-oxidation.
Similarity: Belongs to the carnitine/choline acetyltransferase family. {ECO:0000305}.
Subcellular Location: Mitochondrion outer membrane; Multi-pass membrane protein.
Subunit: Homohexamer and homotrimer. Identified in a complex that contains at least CPT1A, ACSL1 and VDAC1. Also identified in complexes with ACSL1 and VDAC2 and VDAC3 (By similarity). {ECO:0000250}.
KEGG pathways: Adipocytokine signaling pathway; AMPK signaling pathway; PPAR signaling pathway
GO function: carnitine O-palmitoyltransferase activity (ISS)
GO process: carnitine metabolic process (ISS); cellular response to fatty acid (IEA); eating behavior (IEA); epithelial cell differentiation (IEA); fatty acid beta-oxidation (IEA); glucose metabolic process (IEA); long-chain fatty acid metabolic process (ISS); positive regulation of fatty acid beta-oxidation (IEA); protein homooligomerization (IEA); regulation of insulin secretion (IEA); response to drug (IEA); response to organic cyclic compound (IEA); transport (IEA); triglyceride metabolic process (IEA)
GO component: integral component of mitochondrial outer membrane (ISS); mitochondrial inner membrane (IDA); mitochondrion (IDA)
Domains: Acyltransferase ChoActase/COT/CPT